Reaction: D-Glucose + 2,6-Dichloroindophenol <-> 2-Dehydro-D-glucose + Reduced 2,6-dichlorophenolindophenol (SABIO-RK)

Trametes ochracea: pyranose oxidase (EC 1.1.3.10), p2o (Q7ZA32). Source: Purification and characterization of pyranose oxidase from the white rot fungus Trametes multicolor (PMID 11472941).
  - D-Glucose + 2,6-Dichloroindophenol => 2-Dehydro-D-glucose + Reduced 2,6-dichlorophenolindophenol; tissue mycelium; rate law Michaelis-Menten; recombinant; pH 6.5, 30 °C; Km(2,6-Dichloroindophenol) 6.5e-05 M, kcat/Km(2,6-Dichloroindophenol) 3e+05 M^-1 s^-1, kcat 20 s^-1, Vmax 7.333e-05 mol s^-1 g^-1, concentration(D-Glucose) 0.1 M
  - D-Glucose + 2,6-Dichloroindophenol => Reduced 2,6-dichlorophenolindophenol + 2-Dehydro-D-glucose; tissue mycelium; rate law Michaelis-Menten; recombinant; pH 4.5, 30 °C; Vmax 0.0005667 mol s^-1 g^-1, Km(2,6-Dichloroindophenol) 9.4e-05 M, kcat 150 s^-1, kcat/Km(2,6-Dichloroindophenol) 1.6e+06 M^-1 s^-1, concentration(D-Glucose) 0.1 M